# cAMP signaling (cancer)
KEGG network variation map nt06234, Homo sapiens
Category: Disease view; Cancer signaling

[Members]
  EP/NE-ADRB-cAMP signaling pathway (N01345): (EP,NE) -> ADRB2 -> GNAS -> ADCY -> cAMP -> PKA -> PLN
  Nicotine/NNK to cAMP signaling pathway (N01346): (Nicotine,NNK) -> ADRB2 -> GNAS -> ADCY -> cAMP -> PKA
